Type: protein
Organism: Homo sapiens

Curated causal relations that act on it:
1. SIAH1 (E3 ubiquitin-protein ligase SIAH1) destabilizes [this protein] by polyubiquitination.
  Evidence (PMID 15163637; Mus musculus): We found that SIAH1 bound to an octapeptide sequence in T-STAR targeting it for proteasome-dependent degradation.

Regulated entity: KHDRBS3
Identifier: O75525
Protein name: KH domain-containing, RNA-binding, signal transduction-associated protein 3